2 reactions in ModelSEED biochemistry, ordered through shared intermediates.

1. PPi + UMP <=> Uracil + PRPP
  UMP:diphosphate phospho-alpha-D-ribosyltransferase, rxn00711; EC 2.4.2.9
2. H2O + H+ + Cytosine => NH3 + Uracil
  Cytosine aminohydrolase, rxn00717; EC 3.5.4.1; dG'0 -6.5 +/- 0.6 kcal/mol (eQuilibrator)

Name of this MetaCyc pathway: pyrimidine nucleobases salvage II
Classes: Pyrimidine Nucleotide Salvage; Pyrimidine Nucleotide Biosynthesis; Nucleoside and Nucleotide Biosynthesis
Contains: pyrimidine nucleobases salvage I